Ethambutol
Homo sapiens, Comparative Toxicogenomics Database, MeSH D004977

Ethambutol results in increased expression of mRNA:
- CXCL8, IL1A, MET, PID1, SLC7A11, SLPI (PMID 32816093)
- ACE2, TMPRSS2 (PMID 32808185)

Ethambutol results in decreased activity of protein:
- CYP1A2, CYP2C19, CYP2D6, CYP2E1 (PMID 24910189)

Ethambutol results in increased secretion of protein:
- GZMB, IFNG, IL13 (PMID 27933861)

Ethambutol results in decreased expression of mRNA:
- BMP6 (PMID 32816093)

Interactions in context:
- [Isoniazid co-treated with Rifampin co-treated with Pyrazinamide co-treated with Ethambutol] affects the expression of ABCB11 protein (PMID 35835356)
- [Isoniazid co-treated with Rifampin co-treated with Pyrazinamide co-treated with Ethambutol] results in increased expression of CYP7A1 protein (PMID 35835356)
- [Isoniazid co-treated with Rifampin co-treated with Pyrazinamide co-treated with Ethambutol] affects the expression of NR1H4 (PMID 35835356)
- [Isoniazid co-treated with Rifampin co-treated with Pyrazinamide co-treated with Ethambutol] results in increased expression of SLC10A1 (PMID 35835356)

Effects on cell and tissue processes:
- [Pyrazinamide co-treated with Rifampin co-treated with Isoniazid co-treated with Ethambutol] results in increased activation of immune response, in Blood, Leukocytes, Mononuclear (PMID 27933861)
- [[Pyrazinamide co-treated with Rifampin co-treated with Isoniazid co-treated with Ethambutol] results in increased activation of immune response] promotes the reaction [Ethambutol results in increased positive regulation of activated T cell proliferation], in T-Lymphocytes (PMID 27933861)
- [[Pyrazinamide co-treated with Rifampin co-treated with Isoniazid co-treated with Ethambutol] results in increased activation of immune response] promotes the reaction [Ethambutol results in increased secretion of GZMB protein], in T-Lymphocytes (PMID 27933861)
- [[Pyrazinamide co-treated with Rifampin co-treated with Isoniazid co-treated with Ethambutol] results in increased activation of immune response] promotes the reaction [Ethambutol results in increased secretion of IFNG protein], in T-Lymphocytes (PMID 27933861)
- [[Pyrazinamide co-treated with Rifampin co-treated with Isoniazid co-treated with Ethambutol] results in increased activation of immune response] promotes the reaction [Ethambutol results in increased secretion of IL13 protein], in T-Lymphocytes (PMID 27933861)
- [[Pyrazinamide co-treated with Rifampin co-treated with Isoniazid co-treated with Ethambutol] results in increased activation of immune response] promotes the reaction [Rifampin results in increased positive regulation of activated T cell proliferation], in T-Lymphocytes (PMID 27933861)
- [[Pyrazinamide co-treated with Rifampin co-treated with Isoniazid co-treated with Ethambutol] results in increased activation of immune response] promotes the reaction [Rifampin results in increased secretion of GZMB protein], in T-Lymphocytes (PMID 27933861)
- [[Pyrazinamide co-treated with Rifampin co-treated with Isoniazid co-treated with Ethambutol] results in increased activation of immune response] promotes the reaction [Rifampin results in increased secretion of IFNG protein], in T-Lymphocytes (PMID 27933861)
- [[Pyrazinamide co-treated with Rifampin co-treated with Isoniazid co-treated with Ethambutol] results in increased activation of immune response] promotes the reaction [Rifampin results in increased secretion of IL13 protein], in T-Lymphocytes (PMID 27933861)
- [[Pyrazinamide co-treated with Rifampin co-treated with Isoniazid co-treated with Ethambutol] results in increased activation of immune response] which results in increased positive regulation of CD4-positive, alpha-beta T cell differentiation, in Blood, Leukocytes, Mononuclear (PMID 27933861)
- [[Pyrazinamide co-treated with Rifampin co-treated with Isoniazid co-treated with Ethambutol] results in increased activation of immune response] which results in increased positive regulation of CD8-positive, alpha-beta T cell differentiation, in Blood, Leukocytes, Mononuclear (PMID 27933861)
- [Isoniazid co-treated with Rifampin co-treated with Pyrazinamide co-treated with Ethambutol] affects the reaction [Bile Acids and Salts results in decreased cellular metabolic process], in Liver, Cell Line, Tumor (PMID 35835356)
- [Isoniazid co-treated with Rifampin co-treated with Pyrazinamide co-treated with Ethambutol] results in decreased cellular metabolic process, in Liver, Cell Line, Tumor (PMID 35835356)
- Ethambutol results in increased positive regulation of activated T cell proliferation, in T-Lymphocytes (PMID 27933861)
